nrg1 (ZFIN:ZDB-GENE-050302-113)
GO-CAM causal activity model. Organism: Danio rerio.

Annotated activities:
- nrg1 acts causally upstream of or within enteric nervous system development [mutant phenotype: PMID 28190554]
- nrg1 acts causally upstream of or within Schwann cell development [mutant phenotype: PMID 24642408]
- nrg1 acts causally upstream of or within eurydendroid cell differentiation [mutant phenotype: PMID 18996920]
- nrg1 acts causally upstream of or within neural crest cell migration [genetic interaction: PMID 18599505]
- nrg1 acts causally upstream of or within generation of neurons [mutant phenotype: PMID 26001123]
- nrg1 acts causally upstream of or within ventricular trabecula myocardium morphogenesis [mutant phenotype: PMID 29265764]
- nrg1 acts causally upstream of or within peripheral nervous system development [mutant phenotype: PMID 18599505]
- nrg1 acts causally upstream of or within oligodendrocyte cell fate specification [mutant phenotype: PMID 18996920]
- nrg1 acts causally upstream of or within cardiac neuron development [mutant phenotype: PMID 29265764]
- nrg1 acts causally upstream of or within fin regeneration [mutant phenotype: PMID 19133254]
- nrg1 acts causally upstream of or within Schwann cell migration [mutant phenotype: PMID 21965611]